Cell death in head and neck cancer pathogenesis and treatment
Cell death in head and neck cancer pathogenesis and treatment. Martina Raudenská, et al. Cell Death Dis. 2021 Feb;12(2):192. PMC7893032, F1

TNF signalling can lead to different results. It depends on the post-translational modification and activation of key molecules such as caspase-8, RIPK1 and NF-κB. While active caspase-8 triggers apoptosis and suppresses necroptosis, its inactivity (e.g. by mutations) leads to necroptosis through RIPK3 activation. If the RIPK1 signal is modified by the addition of ubiquitin, cell death can be attenuated, and the cell receives a signal for survival and proliferation by the transcription factor NF-κB. NF-κB pathway inhibitors such as LUBAC inhibitors or SMAC mimetics can sensitise HNSCC cells to necroptosis or apoptosis. For successful anticancer treatment response, the pathway marked by red exes should be inhibited (inhibition of autophagy should be also beneficial for necroptosis triggering). The TNF signalling pathways are also significantly influenced by HPV infection and by the genetic background of HNSCC. Green bubbles indicate activation and pink inhibition of the process. LUBAC linear ubiquitin chain assembly complex, c-IAPs inhibitors of apoptosis, RIPK receptor-interacting serine/threonine–protein kinases, MLKL mixed lineage kinase domain-like pseudokinase.

Candidate Homo sapiens genes, from OCR of the figure and alias matching: TNF, TRADD, RIPK3, MLKL
Candidate Mus musculus genes, from OCR of the figure and alias matching: Tnf, Tradd, Ripk3, Mlkl
